Pathway figure: Icaritin induced apoptosis through multiple and differential signaling pathways
Paper: Icaritin: A Novel Natural Candidate for Hematological Malignancies Therapy. Xiao-Jing Yang, et al. Biomed Res Int. 2019;2019:4860268. PMC6458936, F1

Caption: Icaritin induced apoptosis through multiple and differential signaling pathways. Icaritin induces apoptosis by inhibiting PI3K-AKT pathway in AML and CML cells; JAK-STAT pathway in MM, CML, and NKTL cells; and MAPK/ERK pathway in AML and CML cells, while activating MAPK/JNK in CML and MM.
